PIGN: innate immunity interactions
Curated in InnateDB. Organism: Homo sapiens.

- Complex of 28 interactors (physical association). anti tag coimmunoprecipitation, epithelial cell, embryonic kidney cell line, PMID 21903422
- PIGN interacts with ELAVL1 (physical association; PIGN rna). anti bait coimmunoprecipitation, epithelial cell, cervical cancer cell line, PMID 19322201